Organism: Homo sapiens
Source: PanglaoDB, cell type

Members (131):
- ABCA3, ABCC4, ACKR3, ADAM10, ADGRE5, AGPAT1, ALDH2, ALOX12, ALOX5AP, ANGPT1, ARHGAP10, ARHGDIB, ATP2A3, ATP8A1, BGLAP, BIN2, C2orf88, CA2, CAVIN2, CCL5, CCR1, CCR3, CCR4, CD109, CD226, CD36, CD40, CD40LG, CD46, CD69, CD84, CD9, CDKN2D, CLEC1B, CRLF2, CTSA, CXCL14, CXCR4, CYP2U1, DAB2, ERO1A, ESAM, F11R, F13A1, F2R, F5, F7, FCGR2A, FERMT3, FHL1
- GNG11, GP1BA, GP1BB, GP5, GP9, GPX1, GRAP2, H2BC12, H2BC7, H3C11, HFE, HLA-A, IL1A, IL33, ILK, ITGA2, ITGA2B, ITGB2, ITGB3, LAPTM5, LGALS8, LRRC32, LTBR, MAP3K7CL, MAPK14, MFSD2B, MMRN1, MPIG6B, MPL, MYL9, NCOA4, NOD2, NOX5, NRGN, OST4, P08905, P2RY12, PALLD, PDLIM1, PDZK1IP1, PECAM1, PF4, PLEK, PPBP, PPDPF, PREX1, PRKAR2B, PRKCD, PTCRA, PTGS1
- PTGS2, RAP1B, RASGRP2, RGS18, RTL8B, S100A9, SCARB1, SELP, SELPLG, SERPINE1, SH3BGRL2, SIRT3, SLC17A9, SLC26A4, SLC2A3, SMOX, SPARC, SPN, SRGN, STX11, THBS1, TLR1, TLR4, TLR6, TNFSF14, TREML1, TREML2, TUBB1, VEGFA, VWF, WIPF1

Category: Platelets